Curated chemical-gene interactions, Comparative Toxicogenomics Database
Organism: Cavia porcellus

Effects on cell and tissue processes:
- the compound inhibits the reaction [Methacholine Chloride results in increased positive regulation of colon smooth muscle contraction], in Colon (PMID 7556392)

Compound: 1-(3-trifluoromethylphenyl)piperazine (MeSH C018406)
